Curated chemical-gene interactions, Comparative Toxicogenomics Database
Organism: Rattus norvegicus

The compound results in decreased activity of protein:
- Chrm2 (PMID 20188767)

Interactions in context:
- the compound inhibits the reaction [Scopolamine results in increased expression of SYP protein] (PMID 20188767)

Compound: cyclo-L-glycyl-L-2-allylproline (MeSH C540261)
